Enoxaparin
Oryctolagus cuniculus, Comparative Toxicogenomics Database, MeSH D017984

Enoxaparin results in increased activity of protein:
- FGF1 (PMID 16260867)
